An enzyme

## Reaction
(3Z)-phycoerythrobilin + 2 oxidized ferredoxin = biliverdin IXalpha + 2 reduced ferredoxin

## Reactions in KEGG
(3Z)-Phycoerythrobilin + 2 Oxidized ferredoxin <=> Biliverdin + 2 Reduced ferredoxin (R09491)

## Substrates
(3Z)-phycoerythrobilin; oxidized ferredoxin

## Products
biliverdin IXalpha; reduced ferredoxin

## Pathways
Porphyrin metabolism (map00860)
Biosynthesis of secondary metabolites (map01110)

The enzyme described above: phycoerythrobilin synthase
EC 1.3.7.6
Class: Oxidoreductases > Acting on the CH-CH group of donors > With an iron-sulfur protein as acceptor
Systematic name: (3Z)-phycoerythrobilin:ferredoxin oxidoreductase (from biliverdin IXalpha)
Also called: PebS

## Comment
This enzyme, from a cyanophage infecting oceanic cyanobacteria of the Prochlorococcus genus, uses a four-electron reduction to carry out the reactions catalysed by EC 1.3.7.2 (15,16-dihydrobiliverdin:ferredoxin oxidoreductase) and EC 1.3.7.3 (phycoerythrobilin:ferredoxin oxidoreductase). 15,16-Dihydrobiliverdin is formed as a bound intermediate. Free 15,16-dihydrobiliverdin can also act as a substrate to form phycoerythrobilin.

## Orthologs
Prochlorococcus phage phycoerythrobilin synthase (pebS, K21796)

## History
EC 1.3.7.6 created 2008

## References
Dammeyer T et al. Efficient phage-mediated pigment biosynthesis in oceanic cyanobacteria. Curr Biol 18:442-8 (2008) PMID:18356052
